Adaptive divergence of Notch signalling pathway in tiger
Comparative analysis of corrected tiger genome provides clues to its neuronal evolution. Parul Mittal, et al. Sci Rep. 2019;9:18459. PMC6895189, F4

The adaptive divergence of Notch signalling pathway in tiger. (a) The regression of XD-score and Fisher’s q-value of KEGG pathways. (b) Network diagram of genes showing the interaction of MSA genes with the rest of the genes of the Notch signalling pathway. The nodes represent individual genes of the NOTCH pathway in which MSA genes are shown in red and other genes of the pathway are shown in green. The edges in the network represent the protein-protein interactions among the genes obtained from STRING database. (c) Schematic representation of the Notch signalling pathway from KEGG with the genes showing multiple signatures of adaptation highlighted in Red. The pathway diagram was constructed using KEGGscape plug-in in Cytoscape.

Possible Homo sapiens genes, matched automatically to the figure's text: JAG2, DLL3, ADAM17, CREBBP, LFNG, NUMBL, DVL2, MFNG, NCSTN, DVL3, PSENEN, NCOR2, DTX4, PSEN2, CTBP1, PSS, NUMB, MAML3, SNW1, DTX2, HES1, PTCRA, JAG1, PSEN1, CTBP2
